interferon-induced protein with tetratricopeptide repeats 2
KEGG ortholog K24848
Symbol: IFIT2

## Genes in model organisms
Homo sapiens (human): IFIT2
Rattus norvegicus (rat): Ifit2
